Pathway: S-adenosyl-L-methionine biosynthesis
Organism: Staphylococcus aureus (strain COL)

Class: Amino-acid biosynthesis

Sub-pathway: S-adenosyl-L-methionine from L-methionine
Step 1 of 1: S-adenosylmethionine synthase, gene metK (SACOL1837), UniProt Q5HEY9, EC 2.5.1.6
  L-methionine + ATP + H2O = S-adenosyl-L-methionine + phosphate + diphosphate [RHEA:21080]
  Cofactors: Mg(2+), K(+)
  Location: Cytoplasm
  Evidence for the pathway: by sequence model
